The proposed regulatory mechanism of ARRB1 in this study
ARRB1 suppresses the activation of hepatic macrophages via modulating endoplasmic reticulum stress in lipopolysaccharide-induced acute liver injury. Yiming Lei, et al. Cell Death Discov. 2021;7:223. PMC8403172, F7

ARRB1 suppresses LPS-induced release of inflammatory cytokines in response to activated macrophages. ARRB1 regulates the ER stress signaling pathway by inhibiting the phosphorylation of eIF2α and downstream ATF4 and CHOP expression in liver macrophages.

Candidate Homo sapiens genes, from OCR of the figure and alias matching: ATF4, EIF2A, TNF
Candidate Mus musculus genes, from OCR of the figure and alias matching: Atf4, Eif2a, Tnf
